MNXR205248: reaction in the MetaNetX namespace

Reaction: NADH + H(+) + 15-oxo-lipoxin A4 = lipoxin A4 + NAD(+)
Mass and charge balanced.
Compounds:
- NADH (MNXM10; chebi:57945), C21H27N7O14P2, charge -2, SMILES NC(=O)C1=CN([C@@H]2O[C@H](COP(=O)([O-])OP(=O)([O-])OC[C@H]3O[C@@H](N4C=NC5=C4N=CN=C5N)[C@H](O)[C@@H]3O)[C@@H](O)[C@H]2O)C=CC1
- H(+) (MNXM1; mnx:PROTON), H, charge 1, SMILES [H+]
- 15-oxo-lipoxin A4 (MNXM734315; biggM:CE5661), C20H29O5, charge -1, SMILES CCCCCC(=O)/C=C/C=C\C=C\C=C\[C@@H](O)[C@H](O)CCCC(=O)[O-]
- lipoxin A4 (MNXM12129; chebi:67026), C20H31O5, charge -1, SMILES CCCCC[C@H](O)/C=C/C=C\C=C\C=C\[C@@H](O)[C@@H](O)CCCC(=O)[O-]
- NAD(+) (MNXM8; chebi:57540), C21H26N7O14P2, charge -1, SMILES NC(=O)C1=CC=C[N+]([C@@H]2O[C@H](COP(=O)([O-])OP(=O)([O-])OC[C@H]3O[C@@H](N4C=NC5=C4N=CN=C5N)[C@H](O)[C@@H]3O)[C@@H](O)[C@H]2O)=C1

The same reaction in each source database:
- VMH HMR_1097: h + Nicotinamide adenine dinucleotide - reduced + 15-oxo-lipoxin A4 => Nicotinamide adenine dinucleotide + Lipoxin A4
